Text mining of the figure suggests these Homo sapiens genes: MALAT1, MDM2, MEG3, WRAP53, H19

Caption: LncRNAs associated with the p53 pathway. Like protein-coding genes such as MDM2, lncRNAs can serve as p53 regulators, which include MALAT1, MEG3, p53-eRNAs, and Wrap53. On the other hand, lncRNAs can also serve as p53 effectors, including lincRNA-p21, PANDA, H19, and loc285184, similar to the protein-coding gene p21.
Paper: Role of the lncRNA–p53 regulatory network in cancer. Ali Zhang, et al. J Mol Cell Biol. 2014 Jun;6(3):181-191. PMC4034727, Figure 1
Pathway figure: LncRNAs associated with the p53 pathway
